EC 2.7.1.148: 4-(cytidine 5'-diphospho)-2-C-methyl-D-erythritol kinase (BRENDA) (part 1 of 2)
Reaction: ATP + 4-(cytidine 5'-diphospho)-2-C-methyl-D-erythritol = ADP + 2-phospho-4-(cytidine 5'-diphospho)-2-C-methyl-D-erythritol
Class: Transferases > Transferring phosphorus-containing groups > Phosphotransferases with an alcohol group as acceptor
Synonyms: 4-(cytidine 5'-diphospho)-2-C-methyl-D-erythritol kinase, 4-(cytidine-5'-diphospho)-2-C-methyl-D-erythritol kinase, 4-diphosphocytidyl-2-C-methyl-D-erythritol kinase, 4-diphosphocytidyl-2-C-methylerythritol 2-kinase, 4-diphosphocytidyl-2C-methyl-D-erythritol 2-kinase, 4-diphosphocytidyl-2C-methyl-D-erythritol kinase, AaIspE, CDP-ME, CDP-ME kinase, CDP-methylerythritol kinase, CDPMEK, CMK, GbCMK1, GbCMK2, IspDF, IspE, More, Ripening-associated protein pTOM41, YchB
BRENDA pathways: isoprenoid biosynthesis
KEGG pathways: Biosynthesis of secondary metabolites; Terpenoid backbone biosynthesis
MetaCyc pathways: methylerythritol phosphate pathway I; methylerythritol phosphate pathway II

Rohdich, F.; Wungsintaweekul, J.; Luttgen, H.; Fischer, M.; Eisenreich, W.; Schuhr, C.A.; Fellermeier, M.; Schramek, N.; Zenk, M.H.; Bacher, A. Biosynthesis of terpenoids: 4-diphosphocytidyl-2-C-methyl-D-erythritol kinase from tomato (2000), Proc. Natl. Acad. Sci. USA, 97, 8251-8256.
Organisms: Solanum lycopersicum
Protein: ISPE (P93841) (tomato)
Natural substrates and products: ATP + 4-(cytidine 5'-diphospho)-2-C-methyl-D-erythritol -> ADP + 2-phospho-4-(cytidine 5'-diphospho)-2-C-methyl-D-erythritol (involved in terpenoid biosynthesis via deoxyxylulose phosphate pathway)
Substrates and products: ATP + 4-(cytidine 5'-diphospho)-2-C-methyl-D-erythritol -> ADP + 2-phospho-4-(cytidine 5'-diphospho)-2-C-methyl-D-erythritol; no conversion of isopentenyl phosphate into isopentenyl diphosphate
Metals and ions: Mg2+
Specific activity: 33 µmol/min/mg (purified recombinant protein)
Molecular weight: 36400 Da (calculated from cDNA sequence)
Cloning: putative catalytic domain, residues 81-401
Purification: recombinant enzyme

Kuzuyama, T.; Takagi, M.; Kaneda, K.; Watanabe, H.; Dairi, T.; Seto, H. Studies on the nonmevalonate pathway: conversion of 4-(cytidine 5'-diphospho)-2-C-methyl-D-erythritol to its 2-phospho derivative by 4-(cytidine 5'-diphospho)-2-C-methyl-D-erythritol kinase (2000), Tetrahedron Lett., 41, 2925-2928.
Organisms: Escherichia coli
Substrates and products: ATP + 4-(cytidine 5'-diphospho)-2-C-methyl-D-erythritol -> ADP + 2-phospho-4-(cytidine 5'-diphospho)-2-C-methyl-D-erythritol

Bernal, C.; Mendez, E.; Terencio, J.; Boronat, A.; Imperial, S. A spectrophotometric assay for the determination of 4-diphosphocytidyl-2-C-methyl-D-erythritol kinase activity (2005), Anal. Biochem., 340, 245-251.
Organisms: Escherichia coli
Natural substrates and products: ATP + 4-(cytidine 5'-diphospho)-2-C-methyl-D-erythritol -> ADP + 2-phospho-4-(cytidine 5'-diphospho)-2-C-methyl-D-erythritol (fourth reaction step of the 2-C-methyl-D-erythritol 4-phosphate pathway)
Substrates and products: ATP + 4-(cytidine 5'-diphospho)-2-C-methyl-D-erythritol -> ADP + 2-phospho-4-(cytidine 5'-diphospho)-2-C-methyl-D-erythritol (i.e. CDP-ME)
Cofactors: ATP
Metals and ions: Mg2+
Specific activity: spectrophotometric and HPLC-based assay development for determination of product ADP with use of pyruvate kinase and L-lactate dehydrogenase as auxiliary enzymes
pH optimum: 7.5 (assay at, spectrophotometric assay)
Temperature optimum: 35-37 °C (assay at)
Cloning: gene ychB, overexpression of His6-tagged enzyme
Purification: recombinant His6-tagged enzyme by nickel affinity chromatography
Names used: 4-diphosphocytidyl-2-C-methyl-D-erythritol kinase

Wada, T.; Kuzuyama, T.; Satoh, S.; Kuramitsu, S.; Yokoyama, S.; Unzai, S.; Tame, J.R.; Park, S.Y. Crystal structure of 4-(cytidine 5'-diphospho)-2-C-methyl-D-erythritol kinase, an enzyme in the non-mevalonate pathway of isoprenoid synthesis (2003), J. Biol. Chem., 278, 30022-30027.
Organisms: Thermus thermophilus, Thermus thermophilus HB8 / ATCC 27634 / DSM 579
Reaction and mechanism: ATP + 4-(cytidine 5'-diphospho)-2-C-methyl-D-erythritol = ADP + 2-phospho-4-(cytidine 5'-diphospho)-2-C-methyl-D-erythritol (reaction mechanism involves K8 and D125) [Thermus thermophilus]
Natural substrates and products: ATP + 4-(cytidine 5'-diphospho)-2-C-methyl-D-erythritol -> ADP + 2-phospho-4-(cytidine 5'-diphospho)-2-C-methyl-D-erythritol (the enzyme is essential in the nonmevalonate pathway of isopentenyl diphosphate and dimethylallyl diphosphate biosynthesis, pathway overview) [Thermus thermophilus, Thermus thermophilus HB8 / ATCC 27634 / DSM 579]
Substrates and products: ATP + 4-(cytidine 5'-diphospho)-2-C-methyl-D-erythritol -> ADP + 2-phospho-4-(cytidine 5'-diphospho)-2-C-methyl-D-erythritol (i.e. CDP-ME, the cytosine group plays an essential role in substrate recognition by the enzyme) [Thermus thermophilus, Thermus thermophilus HB8 / ATCC 27634 / DSM 579]; no activity with 4-(adenine 5'-phosphate)-2-C-methyl-D-erythritol and 4-(uridine 5'-phosphate)-2-C-methyl-D-erythritol [Thermus thermophilus, Thermus thermophilus HB8 / ATCC 27634 / DSM 579]
Cofactors: ATP (binding site structure, N58 and K83 are important) [Thermus thermophilus]
Metals and ions: Mg2+ (binding site structure, S95, D125, and G94 are important) [Thermus thermophilus]
pH optimum: 7.5 (assay at) [Thermus thermophilus]
Temperature optimum: 50 °C (assay at) [Thermus thermophilus]
Crystal structure: purified recombinant selenomethionine-labeled enzyme, hanging drop vapour diffusion method, 20°C, 0.002 ml protein solution containing 2.2 mg/ml protein, 20 ml Tris-HCl, pH 8.0, and 50 mM NaCl, are mixed with 0.001 ml mother liquor containing 33 mM Tris-HCl, pH 8.5, 67 mM sodium acetate, 13% isopropanol, 8% butanol, and 13% PEG 4000, cryoprotection at -173°C in 30% glycerol, X-ray diffraction structure determination and analysis at 1.7 A resolution [Thermus thermophilus]
Cloning: gene ychB, expression of the selenomethionine-labeled enzyme in Escherichia coli strain B834(DE3) [Thermus thermophilus]
Purification: recombinant selenomethionine-labeled enzyme from Escherichia coli strain B834(DE3) by ammonium sulfate fractionation, hydrophobic interaction and heparin affinity chromatography, gel filtration, and ultrafiltration [Thermus thermophilus]
Application: drug development (enzyme is a target for antimicrobial drug development) [Thermus thermophilus]
Names used: 4-(cytidine 5'-diphospho)-2-C-methyl-D-erythritol kinase [Thermus thermophilus]; CDP-ME kinase [Thermus thermophilus]; CMK [Thermus thermophilus]; enzyme belongs to the GHMK super family [Thermus thermophilus]

Miallau, L.; Alphey, M.S.; Kemp, L.E.; Leonard, G.A.; McSweeney, S.M.; Hecht, S.; Bacher, A.; Eisenreich, W.; Rohdich, F.; Hunter, W.N. Biosynthesis of isoprenoids: crystal structure of 4-diphosphocytidyl-2C-methyl-D-erythritol kinase (2003), Proc. Natl. Acad. Sci. USA, 100, 9173-9178.
Organisms: Escherichia coli
Protein: gene ispE
Reaction and mechanism: ATP + 4-(cytidine 5'-diphospho)-2-C-methyl-D-erythritol = ADP + 2-phospho-4-(cytidine 5'-diphospho)-2-C-methyl-D-erythritol (reaction mechanism)
Natural substrates and products: ATP + 4-(cytidine 5'-diphospho)-2-C-methyl-D-erythritol -> ADP + 2-phospho-4-(cytidine 5'-diphospho)-2-C-methyl-D-erythritol (the enzyme is essential in the nonmevalonate pathway of isopentenyl diphosphate and dimethylallyl diphosphate biosynthesis)
Substrates and products: ATP + 4-(cytidine 5'-diphospho)-2-C-methyl-D-erythritol -> ADP + 2-phospho-4-(cytidine 5'-diphospho)-2-C-methyl-D-erythritol (i.e. CDP-ME)
Cofactors: ATP
Metals and ions: Mg2+
Subunits: the enzyme subunit displays the alpha/beta fold characteristic of the galactose kinase/homoserine kinase/mevalonate kinase phosphomevalonate kinase superfamily, arranged into cofactor and substrate-binding domains with the catalytic center positioned in a deep cleft between domains, quarternary structure, overview
Crystal structure: purified recombinant enzyme in ternary complex with substrate and non-hydrolyzable ATP analogue adenosine 5'-[beta,gamma-imino]triphosphate, i.e. AMP-PNP, 25 mg/ml protein in 50 mM Tris-HCl, pH 7.7, 50 mM NaCl, 3 mM AMP-PNP, and 2 mM substrate 4-(cytidine 5'-phosphate)-2-C-methyl-D-erythritol, hanging drop vapour diffusion method, 0.001 ml protein solution mixed with equal volume of reservoir solution containing 20% polyethylene glycol 8000, 0.2 M magnesium acetate, 0.1 M sodium cacodylate, pH 6.5, and 0.0002 ml of 0.25 sulfo-betaine, cryoprotection at -173°C by 20% glycerol, X-ray diffraction structure determination and analysis at 2.0 A resolution
Cloning: gene ispE, expression of the His-tagged in strain BL21(DE3)
Purification: recombinant His-tagged enzyme from strain BL21(DE3) to homogeneity by nickel affinity and anion exchange chromatography
Names used: 4-diphosphocytidyl-2C-methyl-D-erythritol kinase; the enzyme belongs to the galactose kinase/homoserine kinase/mevalonate kinase phosphomevalonate kinase superfamily

Lherbet, C.; Pojer, F.; Richard, S.B.; Noel, J.P.; Poulter, C.D. Absence of substrate channeling between active sites in the Agrobacterium tumefaciens IspDF and IspE enzymes of the methyl erythritol phosphate pathway (2006), Biochemistry, 45, 3548-3553.
Organisms: Agrobacterium tumefaciens
Natural substrates and products: in Agrobacterium tumefaciens the ispD and ispF genes are fused to encode a bifunctional enzyme that catalyzes the first (synthesis of 4-diphosphocytidyl-2-C-methyl D-erythritol) and third (synthesis of 2-C-methyl-D-erythritol 2,4-cyclodiphosphate) steps of isoprenoid biosynthetic pathway. Enzyme-generated intermediates are not transferred from the IspD active site in IspDF to the active site of IspE or from the active site in IspE to the active site of the IspF module of IspDF
Variants: D152A (inactive mutant enzyme)
Names used: IspDF (in Agrobacterium tumefaciens the ispD and ispF genes are fused to encode a bifunctional enzyme that catalyzes the first (synthesis of 4-diphosphocytidyl-2-C-methyl D-erythritol) and third (synthesis of 2-C-methyl-D-erythritol 2,4-cyclodiphosphate) steps of isoprenoid biosynthetic pathway)

Hirsch, A.K.; Lauw, S.; Gersbach, P.; Schweizer, W.B.; Rohdich, F.; Eisenreich, W.; Bacher, A.; Diederich, F. Nonphosphate inhibitors of IspE protein, a kinase in the non-mevalonate pathway for isoprenoid biosynthesis and a potential target for antimalarial therapy (2007), ChemMedChem, 2, 806-810.
Organisms: Escherichia coli
Natural substrates and products: ATP + 4-(cytidine 5'-diphospho)-2-C-methyl-D-erythritol -> ADP + 2-phospho-4-(cytidine 5'-diphospho)-2-C-methyl-D-erythritol (non-mevalonate pathway for isoprenoid biosynthesis)
Substrates and products: ATP + 4-(cytidine 5'-diphospho)-2-C-methyl-D-erythritol -> ADP + 2-phospho-4-(cytidine 5'-diphospho)-2-C-methyl-D-erythritol
Inhibitors (-): ethyl [4-amino-2-oxo-5-(3-[[(2,2,2-trifluoroethyl)sulfonyl]amino]prop-1-en-1-yl)pyrimidin-1(2H)-yl]acetate (mixed type); N-[3-(4-amino-1-benzyl-2-oxo-1,2-dihydropyrimidin-5-yl)prop-2-en-1-yl]ethanesulfonamide (mixed-type); N-[3-[4-amino-2-oxo-1-(1H-pyrazol-5-ylmethyl)-1,2-dihydropyrimidin-5-yl]prop-2-en-1-yl]ethanesulfonamide (competitive); N-[3-[4-amino-2-oxo-1-(tetrahydro-2-thienyl)-1,2-dihydropyrimidin-5-yl]prop-2-en-1-yl]-1,1,1-trifluoromethanesulfonamide (competitive); N-[3-[4-amino-2-oxo-1-(tetrahydro-2-thienyl)-1,2-dihydropyrimidin-5-yl]prop-2-en-1-yl]-2,2,2-trifluoroethanesulfonamide (competitive); N-[3-[4-amino-2-oxo-1-(tetrahydro-2-thienyl)-1,2-dihydropyrimidin-5-yl]prop-2-en-1-yl]benzenesulfonamide (competitive); N-[3-[4-amino-2-oxo-1-(tetrahydro-2-thienyl)-1,2-dihydropyrimidin-5-yl]prop-2-en-1-yl]cyclopropanesulfonamide (competitive); N-[3-[4-amino-2-oxo-1-(tetrahydro-2-thienyl)-1,2-dihydropyrimidin-5-yl]prop-2-en-1-yl]ethanesulfonamide (competitive); N-[3-[4-amino-2-oxo-1-(tetrahydro-2-thienyl)-1,2-dihydropyrimidin-5-yl]prop-2-en-1-yl]methanesulfonamide (competitive); N-[3-[4-amino-2-oxo-1-(tetrahydro-2-thienyl)-1,2-dihydropyrimidin-5-yl]prop-2-en-1-yl]propane-1-sulfonamide (mixed-type); N-[3-[4-amino-2-oxo-1-(tetrahydrofuran-2-ylmethyl)-1,2-dihydropyrimidin-5-yl]prop-2-en-1-yl]-2,2,2-trifluoroethanesulfonamide (competitive)
Ki: 0.00029 mM for N-[3-[4-amino-2-oxo-1-(tetrahydro-2-thienyl)-1,2-dihydropyrimidin-5-yl]prop-2-en-1-yl]cyclopropanesulfonamide (competitive inhibition constant); 0.00036 mM for N-[3-[4-amino-2-oxo-1-(tetrahydro-2-thienyl)-1,2-dihydropyrimidin-5-yl]prop-2-en-1-yl]-2,2,2-trifluoroethanesulfonamide (competitive inhibition constant); 0.00064 mM for N-[3-[4-amino-2-oxo-1-(tetrahydro-2-thienyl)-1,2-dihydropyrimidin-5-yl]prop-2-en-1-yl]ethanesulfonamide (competitive inhibition constant); 0.0012 mM for N-[3-[4-amino-2-oxo-1-(tetrahydro-2-thienyl)-1,2-dihydropyrimidin-5-yl]prop-2-en-1-yl]-1,1,1-trifluoromethanesulfonamide (competitive inhibition constant); 0.0016 mM for N-[3-[4-amino-2-oxo-1-(1H-pyrazol-5-ylmethyl)-1,2-dihydropyrimidin-5-yl]prop-2-en-1-yl]ethanesulfonamide (competitive inhibition constant); 0.0026 mM for N-[3-[4-amino-2-oxo-1-(tetrahydro-2-thienyl)-1,2-dihydropyrimidin-5-yl]prop-2-en-1-yl]methanesulfonamide (competitive inhibition constant); 0.0037 mM for N-[3-(4-amino-1-benzyl-2-oxo-1,2-dihydropyrimidin-5-yl)prop-2-en-1-yl]ethanesulfonamide (competitive inhibition constant); 0.0042 mM for ethyl [4-amino-2-oxo-5-(3-[[(2,2,2-trifluoroethyl)sulfonyl]amino]prop-1-en-1-yl)pyrimidin-1(2H)-yl]acetate (competitive inhibition constant); 0.0082 mM for N-[3-[4-amino-2-oxo-1-(tetrahydro-2-thienyl)-1,2-dihydropyrimidin-5-yl]prop-2-en-1-yl]propane-1-sulfonamide (competitive inhibition constant); 0.0163 mM for N-[3-[4-amino-2-oxo-1-(tetrahydro-2-thienyl)-1,2-dihydropyrimidin-5-yl]prop-2-en-1-yl]benzenesulfonamide (competitive inhibition constant); 0.0323 mM for N-[3-[4-amino-2-oxo-1-(tetrahydrofuran-2-ylmethyl)-1,2-dihydropyrimidin-5-yl]prop-2-en-1-yl]-2,2,2-trifluoroethanesulfonamide (competitive inhibition constant)
Application: medicine (potential target for antimalarial therapy)
Names used: 4-diphosphocytidyl-2C-methyl-D-erythritol kinase; IspE

Sgraja, T.; Alphey, M.S.; Ghilagaber, S.; Marquez, R.; Robertson, M.N.; Hemmings, J.L.; Lauw, S.; Rohdich, F.;Bacher, A.; Eisenreich, W.; Illarionova, V.; Hunter, W.N. Characterization of Aquifex aeolicus 4-diphosphocytidyl-2C-methyl-d-erythritol kinase - ligand recognition in a template for antimicrobial drug discovery (2008), FEBS J., 275, 2779-2794.
Organisms: Aquifex aeolicus
Protein: ispE (O67060)
Natural substrates and products: 4-diphosphocytidyl-2C-methyl-D-erythritol + ATP => 4-diphosphocytidyl-2C-methyl-D-erythritol 2-phosphate + ADP (non-mevalonate pathway of isoprenoid precursor synthesis)
Cofactors: ATP
Metals and ions: Ca2+ (activity rate 8% compared to Mg2+); Co2+ (activity rate 52% compared to Mg2+); Cu2+ (activity rate 40% compared to Mg2+); Fe2+ (activity rate 16% compared to Mg2+); Mg2+ (activity rate 100%); Mn2+ (activity rate 94% compared to Mg2+); Ni2+ (activity rate 11% compared to Mg2+); Zn2+ (activity rate 14% compared to Mg2+)
KM: 0.121 mM for 4-diphosphocytidyl-2C-methyl-D-erythritol; 0.222 mM for ATP
Specific activity: Activation energy is 64.2 kJ/mol; 1.5 µmol/min/mg (in presence of 2 mM Mg2+ or Mn2+)
Source tissue: cell culture (cloned in Escherichia coli)
Subunits: monomer (Gel-filtration and analytical ultracentrifugation indicate that AaIspE is a monomer in solution)
Molecular weight: 30000 Da (by gel-filtration chromatography)
pH optimum: 8.5
Temperature optimum: 60 °C
Crystal structure: AaIspE is crystallized by vapor diffusion. Ordered and reproducible crystals of AaIspE are obtained and multiple-wavelength anomalous dispersion methods are applied to obtain the initial phases. 3 medium-resolution complex crystal structures are determined. The crystals are isomorphous with two molecules in the asymmetric unit.
Cloning: The putative ispE gene from Aquifex aeolicus is placed under the control of the T7 promoter and lac operator in the hyperexpression plasmid pET-15b, and heat transformed into Escherichia coli BL21 (DE3).
Purification: The gene is preceded by a His6 tag to enable purification of the recombinant protein via metal-chelating affinity chromatography. The polyhistidine tag is removed by thrombin-mediated proteolysis, followed by purification with anion-exchange chromatography. Purity of the sample is assessed by SDS-PAGE and MALDI-TOF MS.
Application: drug development (potential target for anti-infective drugs)
Names used: 4-diphosphocytidyl-2C-methyl-D-erythritol kinase; AaIspE; CMK; IspE

Kim, S.M.; Kim, Y.B.; Kuzuyama, T.; Kim, S.U. Two copies of 4-(cytidine 5-diphospho)-2-C-methyl-D: -erythritol kinase (CMK) gene in Ginkgo biloba: molecular cloning and functional characterization (2008), Planta, 228, 941-950.
Organisms: Ginkgo biloba
Protein: CMEK1 (A6XAA8), CMEK2 (A6XAA9)
Reaction and mechanism: ATP + 4-(cytidine 5'-diphospho)-2-C-methyl-D-erythritol = ADP + 2-phospho-4-(cytidine 5'-diphospho)-2-C-methyl-D-erythritol (catalyzes the fourth step of 2-C-methyl-D-erythritol 4-phosphate pathway)
Natural substrates and products: 4-(cytidine 5'-diphospho)-2-C-methyl-D-erythritol + ATP => 2-phospho-4-(cytidine 5'-diphospho)-2-C-methyl-D-erythritol + ADP
Cofactors: ATP
Activators (+): light (Selective increase in the transcript abundance of GbCMK2 in the radicles by induction of light.); methyl jasmonate (Selective increase in the transcript abundance of GbCMK2 in adicles.)
Localisation: chloroplast (isoenzyme contains chloroplast transit peptide sequence); cytosol; nucleus
Source tissue: cotyledon (5 embryos are pooled to prepare a RNA sample, used for complementation assay); radicle (5 embryos are pooled to prepare a RNA sample, used for complementation assay)
Molecular weight: 39200 Da (theoretical value, predicted); 39900 Da (theoretical value, predicted)
pI: 5.1 (theoretical value, predicted); 5.2 (theoretical value, predicted)
Cloning: The two CMK sequences encoding the mature CMK proteins are amplified with their respective primer pairs and cloned to the pMW118 vector to derive the pMW-CMK1 and the pMW-CMK2 plasmids. NMW29, an Escherichia coli ychB mutant harboring the pTMV20KM plasmid. The strain is transformed with the pMW-CMK1 and the pMW-CMK2 plasmids and selected on the LB medium without mevalonate.
Names used: 4-(cytidine 5'-diphospho)-2-C-methyl-D-erythritol kinase; CDP-ME kinase; CMK; GbCMK1 (Isoenzyme with 433 amino acids. The identity between GbCMK2 and GbCMK1 is 62.7%.); GbCMK2 (isoenzyme with 428 amino acids. The identity between GbCMK2 and GbCMK1 is 62.7%.); YchB

Gimenez-Oya, V.; Villacanas, O.; Fernandez-Busquets, X.; Rubio-Martinez, J.; Imperial, S. Mimicking direct protein-protein and solvent-mediated interactions in the CDP-methylerythritol kinase homodimer: a pharmacophore-directed virtual screening approach (2009), J. Mol. Model., 15, 997-1007.
Organisms: Escherichia coli
Natural substrates and products: ATP + 4-(cytidine 5'-diphospho)-2-C-methyl-D-erythritol -> ADP + 2-phospho-4-(cytidine 5'-diphospho)-2-C-methyl-D-erythritol
Function: metabolism (enzyme catalyses the fourth reaction step of the 2C-methylerythritol 4-phosphate (MEP) pathway for the biosynthesis of isopentenyl pyrophosphate and its isomer dimethylallyl pyrophosphate); physiological function (the MEP pathway is essential in the malaria parasite Plasmodium falciparum and in most eubacteria, including the causal agents for diverse and serious human diseases like leprosy, bacterial meningitis, various gastrointestinal and sexually transmitted infections, tuberculosis, and certain types of pneumonia)
Subunits: homodimer (determined by gel filtration, asymmetric unit consists of 2 subunits A and B which assemble with C2 symmetry to form an extended homodimer, but only 4% of the total surface area of the 2 monomers is involved in dimer formation)
Molecular weight: 62000 Da (determined by MALDI-TOF-MS)
Crystal structure: the structure is resolved by X-ray diffraction at a resolution of 2.01 A
Cloning: overexpression in Escherichia coli
Purification: Hi-trap chelating columns are used for the purification of recombinant 4-(cytidine 5'-diphospho)-2-C-methyl-D-erythritol kinase
Application: drug development (enzymes of the MEP pathway represent potential targets for the generation of selective antibacterial, antimalarial and herbicidal molecules)
Names used: 4-(cytidine 5'-diphospho)-2-C-methyl-D-erythritol kinase; CDP-methylerythritol kinase; CMK

Battilana, J.; Costantini, L.; Emanuelli, F.; Sevini, F.; Segala, C.; Moser, S.; Velasco, R.; Versini, G.; Stella Grando, M. The 1-deoxy-D: -xylulose 5-phosphate synthase gene co-localizes with a major QTL affecting monoterpene content in grapevine (2009), Theor. Appl. Genet., 118, 653-669.
Organisms: Vitis vinifera x Vitis riparia, Vitis vinifera x Vitis vinifera
Function: physiological function (involved in terpenoid metabolism) [Vitis vinifera x Vitis vinifera, Vitis vinifera x Vitis riparia]
Names used: 4-diphosphocytidyl-2-C-methyl-D-erythritol kinase [Vitis vinifera x Vitis vinifera, Vitis vinifera x Vitis riparia]; CDP-ME [Vitis vinifera x Vitis vinifera, Vitis vinifera x Vitis riparia]

Kalinowska-Tluscik, J.; Miallau, L.; Gabrielsen, M.; Leonard, G.A.; McSweeney, S.M.; Hunter, W.N. A triclinic crystal form of Escherichia coli 4-diphosphocytidyl-2C-methyl-D-erythritol kinase and reassessment of the quaternary structure (2010), Acta Crystallogr. Sect. F, 66, 237-241.
Organisms: Escherichia coli
Protein: ispE (P62615)
Substrates and products: ATP + 4-(cytidine 5'-diphospho)-2-C-methyl-D-erythritol -> ADP + 2-phospho-4-(cytidine 5'-diphospho)-2-C-methyl-D-erythritol
Crystal structure: in complex with ADP, to 2.0 A resolution, and comparison with a monoclinic crystal form of a ternary complex of Escherichia coli 4-diphosphocytidyl-2C-methyl-D-erythritol kinase also with two molecules in the asymmetric unit. The molecular packing is different in the two forms. In the asymmetric unit of the triclinic crystal form the substrate-binding sites are occluded by structural elements of the partner, suggesting that the triclinic dimer is an artefact of the crystal lattice. The surface area of interaction in the triclinic form is almost double that observed in the monoclinic form
Names used: IspE

Tang, M.; Odejinmi, S.I.; Allette, Y.M.; Vankayalapati, H.; Lai, K. Identification of novel small molecule inhibitors of 4-diphosphocytidyl-2-C-methyl-D-erythritol (CDP-ME) kinase of Gram-negative bacteria (2011), Bioorg. Med. Chem., 19, 5886-5895.
Organisms: Escherichia coli, Escherichia coli DH5-alpha, Yersinia pestis
Substrates and products: ATP + 4-(cytidine 5'-diphospho)-2-C-methyl-D-erythritol -> ADP + 2-phospho-4-(cytidine 5'-diphospho)-2-C-methyl-D-erythritol [Escherichia coli, Yersinia pestis, Escherichia coli DH5-alpha]
Inhibitors (-): (4E)-3-methyl-4-[(5-phenylfuran-2-yl)methylidene]-1,2-oxazol-5(4H)-one [Escherichia coli, Yersinia pestis]; (4Z)-4-(furan-2-ylmethylidene)-3-phenyl-1,2-oxazol-5(4H)-one [Escherichia coli, Yersinia pestis]; (4Z)-4-[(5-methylfuran-2-yl)methylidene]-3-phenyl-1,2-oxazol-5(4H)-one [Escherichia coli, Yersinia pestis]; 6-(benzylsulfanyl)-2-(2-hydroxyphenyl)-4-oxo-3,4-dihydro-2H-1,3-thiazine-5-carbonitrile (at an external concentration of 50 microM, compound is able to inhibit the growth of Escherichia coli in culture for at least six hours) [Escherichia coli]; 6-(benzylsulfanyl)-2-(2-hydroxyphenyl)-4-oxo-3,4-dihydro-2H-1,3-thiazine-5-carbonitrile [Yersinia pestis]
IC50: 0.0055 mM for (4E)-3-methyl-4-[(5-phenylfuran-2-yl)methylidene]-1,2-oxazol-5(4H)-one (pH not specified in the publication, 22°C) [Escherichia coli]; 0.006 mM for (4E)-3-methyl-4-[(5-phenylfuran-2-yl)methylidene]-1,2-oxazol-5(4H)-one (pH not specified in the publication, 22°C) [Yersinia pestis]; 0.007 mM for (4Z)-4-(furan-2-ylmethylidene)-3-phenyl-1,2-oxazol-5(4H)-one (pH not specified in the publication, 22°C) [Escherichia coli]; 0.008 mM for (4Z)-4-[(5-methylfuran-2-yl)methylidene]-3-phenyl-1,2-oxazol-5(4H)-one (pH not specified in the publication, 22°C) [Escherichia coli]; 0.009 mM for 6-(benzylsulfanyl)-2-(2-hydroxyphenyl)-4-oxo-3,4-dihydro-2H-1,3-thiazine-5-carbonitrile (pH not specified in the publication, 22°C) [Yersinia pestis]; 0.012 mM for (4Z)-4-(furan-2-ylmethylidene)-3-phenyl-1,2-oxazol-5(4H)-one (pH not specified in the publication, 22°C) [Yersinia pestis]; 0.013 mM for (4Z)-4-[(5-methylfuran-2-yl)methylidene]-3-phenyl-1,2-oxazol-5(4H)-one (pH not specified in the publication, 22°C) [Yersinia pestis]; 0.018 mM for 6-(benzylsulfanyl)-2-(2-hydroxyphenyl)-4-oxo-3,4-dihydro-2H-1,3-thiazine-5-carbonitrile (pH not specified in the publication, 22°C) [Escherichia coli]
KM: 0.02 mM for ATP (pH not specified in the publication, 22°C) [Escherichia coli]; 0.2 mM for 4-(cytidine 5'-diphospho)-2-C-methyl-D-erythritol (pH not specified in the publication, 22°C) [Escherichia coli]
Crystal structure: structure-activity relationship studies with inhibitors 6-(benzylsulfanyl)-2-(2-hydroxyphenyl)-4-oxo-3,4-dihydro-2H-1,3-thiazine-5-carbonitrile and (4E)-3-methyl-4-[(5-phenylfuran-2-yl)methylidene]-1,2-oxazol-5(4H)-one [Escherichia coli, Yersinia pestis]
Names used: CDP-ME [Escherichia coli, Yersinia pestis]

Shan, S.; Chen, X.; Liu, T.; Zhao, H.; Rao, Z.; Lou, Z. Crystal structure of 4-diphosphocytidyl-2-C-methyl-D-erythritol kinase (IspE) from Mycobacterium tuberculosis (2011), FASEB J., 25, 1577-1584.
Organisms: Mycobacterium tuberculosis, Mycobacterium tuberculosis H37Rv
Protein: ispE (P9WKG7) [Mycobacterium tuberculosis, Mycobacterium tuberculosis H37Rv]
Substrates and products: ATP + 4-(cytidine 5'-diphospho)-2-C-methyl-D-erythritol -> ADP + 2-phospho-4-(cytidine 5'-diphospho)-2-C-methyl-D-erythritol [Mycobacterium tuberculosis, Mycobacterium tuberculosis H37Rv]
Crystal structure: free enzyme, in complex with substrates 4-(cytidine 5'-diphospho)-2-C-methyl-D-erythritol, ADP and with adenyl imidodiphosphate, to 1.0, 1.54, 1.0, and 1.0 A resolution, respectively. The structures present a characteristic galactose/homoserine/mevalonate/phosphomevalonate kinase superfamily alpha/beta-fold with a catalytic center located in a cleft between two domains and display clear substrate and ATP binding pockets [Mycobacterium tuberculosis]
Purification: recombinant enzyme [Mycobacterium tuberculosis]

Tong, Y.; Su, P.; Zhao, Y.; Zhang, M.; Wang, X.; Hu, T.; Gao, W.; Huang, L. Cloning and expression analysis of 4-(cytidine-5-diphospho)-2-C-methyl-D-erythritol kinase gene in Tripterygium wilfordii (2015), Zhongguo Zhong Yao Za Zhi, 40, 4165-4170.
Organisms: Tripterygium wilfordii
Protein: gene TwCMK
Function: metabolism (key enzyme in the biosynthesis pathway of terpenoids)
Expression: up-regulated (methyljasmonate induces the enzyme)
Source tissue: cell suspension culture
Subunits: x * 42850, sequence calculation
Molecular weight: 42850 Da
pI: 5.79 (sequence calculation)
Cloning: gene TwCMK, DNA and amino acid sequence determination and analysis, realtime fluorescence quantification PCR, RT-qPCR, expression analysis
Names used: 4-(cytidine-5-diphospho)-2-C-methyl-D-erythritol kinase; TwCMK

Liu, Z.; Jin, Y.; Tao, Y.; Wang, G. Crystal structure of IspF from Bacillus subtilis and absence of protein complex assembly amongst IspD/IspE/IspF enzymes in the MEP pathway (2018), Biosci. Rep., 38, BSR20171370 .
Organisms: Bacillus subtilis, Bacillus subtilis 168, Bacillus subtilis DSM 23778, Escherichia coli
Protein: ispE (P37550) [Bacillus subtilis, Bacillus subtilis 168, Bacillus subtilis DSM 23778]; ispE (P62615) [Escherichia coli]
Natural substrates and products: ATP + 4-(cytidine 5'-diphospho)-2-C-methyl-D-erythritol -> ADP + 2-phospho-4-(cytidine 5'-diphospho)-2-C-methyl-D-erythritol [Escherichia coli, Bacillus subtilis, Bacillus subtilis 168, Bacillus subtilis DSM 23778]
Cofactors: ATP [Escherichia coli, Bacillus subtilis]
Metals and ions: Mg2+ (required) [Escherichia coli, Bacillus subtilis]
Function: metabolism (CDPME kinase (IspE) catalyzes the phosphorylation of CDPME to 4-diphosphocytidyl-2-C-methyl-D-erythritol 2-phosphate (CDPME2P) as part of the MEP pathway, overview. In Bacillus subtilis, no stable complexes of BsIspD/BsIspE, BsIspD/BsIspF, and BsIspD/BsIspE/BsIspF are observed, interaction analysis, overview) [Bacillus subtilis]; metabolism (CDPME kinase (IspE) catalyzes the phosphorylation of CDPME to 4-diphosphocytidyl-2-C-methyl-D-erythritol 2-phosphate (CDPME2P) as part of the MEP pathway, overview. In Escherichia coli, no stable complexes of EcIspD/EcIspE, EcIspE/EcIspF, and EcIspD/EcIspE/EcIspF are observed, only the dual mixture of BsIspE and BsIspF seems to merge into a single band, interaction analysis, overview) [Escherichia coli]; physiological function (CDPME kinase (IspE) catalyzes the phosphorylation of CDPME to 4-diphosphocytidyl-2-C-methyl-D-erythritol 2-phosphate (CDPME2P)) [Escherichia coli, Bacillus subtilis]
Cloning: gene ispE, recombinant expression of C-terminally His6-tagged enzyme in Escherichia coli strain BL21(DE3) from pGEX-6P-1 expression vector [Escherichia coli]; gene ispE, recombinant expression of GST-tagged enzyme in Escherichia coli strain DH5alpha from pGEX-6P-1 expression vector [Bacillus subtilis]
Purification: recombinant GST-tagged enzyme from Escherichia coli strain DH5alpha by glutathione affinity chromatography, tag cleavage through Prescission protease, followed by anion exchange chromatography, and gel filtration [Bacillus subtilis]; recombinant His6-tagged enzyme from Escherichia coli strain BL21(DE3) by nickel affinity chromatography, tag cleavage through thrombin, followed by anion exchange chromatography, and gel filtration [Escherichia coli]
Names used: BsIspE [Bacillus subtilis]; CDPME kinase [Escherichia coli, Bacillus subtilis]; EcIspE [Escherichia coli]; IspE [Escherichia coli, Bacillus subtilis]

Kadian, K.; Vijay, S.; Gupta, Y.; Rawal, R.; Singh, J.; Anvikar, A.; Pande, V.; Sharma, A. Structural modeling identifies Plasmodium vivax 4-diphosphocytidyl-2C-methyl-d-erythritol kinase (IspE) as a plausible new antimalarial drug target (2018), Parasitol. Int., 67, 375-385 .
Organisms: Plasmodium vivax, Plasmodium vivax Salvador I
Protein: PVX_097660 (A5KAU8) (clinical blood samples of Plasmodium vivax positive patients collected from seven malaria endemic geographical regions of India with entirely different topography viz. Delhi (New Delhi), Nadiad (Gujarat), Rourkela (Orissa), Goa (Goa), Mangaluru (Karnataka), Chennai (Tamil Nadu) and Sonapur (Assam)) [Plasmodium vivax, Plasmodium vivax Salvador I]
Natural substrates and products: ATP + 4-(cytidine 5'-diphospho)-2-C-methyl-D-erythritol -> ADP + 2-phospho-4-(cytidine 5'-diphospho)-2-C-methyl-D-erythritol [Plasmodium vivax, Plasmodium vivax Salvador I]
Cofactors: ATP [Plasmodium vivax]
Metals and ions: Mg2+ (required) [Plasmodium vivax]
Function: three-dimensional structure and active site structure predictions. The active site of PvIspE consists of total 32 amino acid residues, 16 amino acid residues involved in ATP binding (Y225, P226, D230, N231, I232, K258, I262, F263, S264, G265, G267, G268, G269, N272, D304, S349) and 16 amino acid residues interacts with the substrate CDM (K136, N138, L141, H150, N151, M157, S270, G302, S303, D304, K319, S349, R350, Y353, L413, G444) [Plasmodium vivax]
Variants: A382T (naturally occuring mutation, neutral) [Plasmodium vivax]; G402R (naturally occuring mutation, neutral) [Plasmodium vivax]; K492T (naturally occuring mutation, neutral) [Plasmodium vivax]; L405Q (naturally occuring mutation, neutral) [Plasmodium vivax]; two non-synonymous mutations at codons 382 (A->T) and 492 (K->T) are found in all the isolates of Delhi, Chennai, Nadiad, Sonapur Goa, and Mangaluru. Apart from these, two more mutations are observed in all the isolates of Goa and Mangaluru namely one substitution at codon 351(T->M) and another synonymous mutation at codon 344 (S) TCT->TCC. In Rourkela which is one of the highly malaria endemic and isolated tribal regions of India, four non-synonymous mutations at codons 336 (R->S), 351 (T->M), 402 (G->R) and 405 (L->Q) are detected in all isolates. Domain architecture and mutation mapping, overview [Plasmodium vivax]; R336S (naturally occuring mutation, neutral) [Plasmodium vivax]; T351M (naturally occuring mutation, neutral) [Plasmodium vivax]
Cloning: gene ispE, DNA and amino acid sequence determination and analysis, sequence comparisons and phylogenetic analysis, genotyping. Multiple sequence analysis (MSA) of deduced amino acid sequences of PvIspE gene reveals that PvIspE amino acid sequences are regionally conserved as they show 100% similarity among all Indian isolates from a particular region. Specific mutations are found in different regions [Plasmodium vivax]
Names used: IspE [Plasmodium vivax]; PvIspE [Plasmodium vivax]